A compound

Properties
Formula: C7H14O7
Exact mass: 210.0740
Mol weight: 210.18

Classification
Nucleotide sugars [br08020.html] > Monosaccharides vs nucleotides

The compound described above: D-glycero-D-manno-Heptose
KEGG compound C21042
Also called: D-glycero-D-manno-Heptopyranose

Cross-references
PubChem: 254816267
PDB-CCD: 289[PDBj]
